Organism: Rattus norvegicus
Specific function: Acts as a bone morphogenetic protein (BMP) coreceptor. Through enhancement of BMP signaling regulates hepcidin (HAMP) expression and regulates iron homeostasis.
Domains: RGM_C (PF06534), RGM_N (PF06535)

## Associated metabolites
Hepcidin

## Gene Ontology
Biological process: BMP signaling pathway; protein autoprocessing; positive regulation of transcription from RNA polymerase II promoter; iron ion homeostasis; negative regulation of BMP signaling pathway; cellular response to BMP stimulus; negative regulation of transcription from RNA polymerase II promoter; activin receptor signaling pathway; cellular iron ion homeostasis
Cellular component: plasma membrane; BMP receptor complex; HFE-transferrin receptor complex; plasma membrane protein complex; basolateral plasma membrane; cell surface; extracellular space; anchored to membrane
Molecular function: coreceptor activity; BMP binding; receptor binding; transferrin receptor binding

## References
PMID 14647275

Protein: Hemojuvelin (gene HJV, UniProt Q8N7M5, HMDBP14615); also called Hemochromatosis type 2 protein homolog, Hemojuvelin BMP coreceptor, RGM domain family member C